Psmd6: innate immunity interactions
Curated in InnateDB. Organism: Mus musculus.

Complex of 291 interactors (physical association; G3bp1 rna, Mug1 rna, Sepsecs rna, Kif24 rna, Rtn3 rna, Tmem210 rna, Bpifb5 rna, Bcas1 rna, Mamld1 rna, 4933411K16Rik rna, Mfge8 rna, Tead3 rna, Cope rna, P4htm rna, Dnttip1 rna, Rab11fip2 rna, Dnajc10 rna, Src rna, Fbxo28 rna, Fstl4 rna, Mrpl15 rna, Zc3h10 rna, Mob3b rna, Mt4 rna, Bdkrb1 rna, Hmox1 rna, 6030452D12Rik rna, Ubr3 rna, Ikbke rna, Ctnna1 rna, Dcaf7 rna, Kndc1 rna, Camk1g rna, Dcaf5 rna, Hira rna, Ranbp2 rna, Kpnb1 rna, Mink1 rna, BC025446 rna, 1700019G17Rik rna, Ddx17 rna, Taar9 rna, Pgf rna, Mapk8ip2 rna, Rps2 rna, Slc25a4 rna, Chid1 rna, Slc25a1 rna, Pycrl rna, Tmprss3 rna, Gm6460 rna, Draxin rna, Tnxb rna, Fus rna, Rangap1 rna, Stk17b rna, Gtpbp6 rna, Fgfr4 rna, Miox rna, 2310061C15Rik rna, Tnrc6c rna, Nlrc5 rna, Epn1 rna, Dlst rna, Neu1 rna, Asb13 rna, Rere rna, Luc7l2 rna, Srsf1 rna, Ccnc rna, Ebf4 rna, Chd4 rna, Mknk2 rna, Hadh rna, Scarf2 rna, 2310036O22Rik rna, Acsf2 rna, Cxcr4 rna, Ddi2 rna, Mtch2 rna, Zfp692 rna, Ifngr2 rna, March6 rna, Rundc3a rna, Snhg3 rna, Kpna2 rna, Sox15 rna, BC005537 rna, Hdac10 rna, Pcsk7 rna, Npm3 rna, Pfkl rna, Gabarap rna, Serpina10 rna, Ddx51 rna, Sdk2 rna, Csnk1g2 rna, Pi4ka rna, Rnf115 rna, Sumo3 rna, Gnpat rna, Masp2 rna, Tbrg4 rna, Vamp2 rna, Sdf2l1 rna, Alg9 rna, Cth rna, Parvg rna, Tssk5 rna, Sh3rf1 rna, Zranb2 rna, Sec24c rna, Recql5 rna, Psmd6 rna, Parl rna, Rsl24d1 rna, Rnf5 rna, Mdn1 rna, Rab4b rna, Rexo1 rna, Thumpd3 rna, Atp13a2 rna, Pou2af1 rna, Timm23 rna, Chd3 rna, Tmbim6 rna, Ifrd2 rna, Srsf5 rna, Gnas rna, Smg5 rna, Hnrnpab rna, Mal rna, Pex19 rna, Srpr rna, Rnf4 rna, Olfr1163 rna, Traf2 rna, Bap1 rna, Aspa rna, Shisa5 rna, Acaca rna, Ddx50 rna, Olfr684 rna, Rbx1 rna, Coq6 rna, Dtnb rna, Eif4g1 rna, Morc2a rna, Opn5 rna, Anapc2 rna, Lrrc33 rna, Rabggtb rna, Pdia6 rna, Tcf3 rna, Glt8d1 rna, Wdr61 rna, Inhbb rna, Adnp2 rna, Ilf3 rna, Ubp1 rna, Ranbp3 rna, R3hdm1 rna, Mcm7 rna, Xrn2 rna, Hiat1 rna, Mcm4 rna, Pa2g4 rna, P2rx4 rna, Dand5 rna, Slc29a1 rna, Elovl1 rna, Ccna2 rna, Rbm38 rna, Dtymk rna, Appbp2 rna, ORF61 rna, Mef2d rna, Mkrn1 rna, Tkt rna, Ddx49 rna, Dgkz rna, Amy1 rna, Nat10 rna, Ankzf1 rna, Cabin1 rna, Ptp4a2 rna, Lactb2 rna, Pml rna, Imp3 rna, Polr2d rna, Bst2 rna, Emd rna, 2010204K13Rik rna, D4Wsu53e rna, Lrrc71 rna, Rcl1 rna, Arhgap23 rna, Ahcy rna, Bhlhe40 rna, Cyb5r1 rna, Bag3 rna, Ivns1abp rna, Lphn1 rna, Ak2 rna, Spcs3 rna, Tug1 rna, Nedd8 rna, B4galt1 rna, Pitpnm2 rna, 2410001C21Rik rna, Actc1 rna, Rasal1 rna, Rnf123 rna, TDPOZ1 rna, 1300001I01Rik rna, Xrcc6bp1 rna, Rer1 rna, Cyb5b rna, Pcnp rna, Stmn1 rna, Nup62 rna, Gna11 rna, Ncapd2 rna, Dpp7 rna, Vipas39 rna, Arfgap1 rna, Cd72 rna, Mll2 rna, Klhdc2 rna, Mll3 rna, Rmnd1 rna, 2810008D09Rik rna, Wdr77 rna, Slc35c2 rna, Tlk2 rna, Pdcd6 rna, Irf3 rna, Rgl2 rna, Rrnad1 rna, Clk1 rna, BC005624 rna, Zcchc17 rna, Fermt3 rna, Dync1li1 rna, Ing4 rna, Ace rna, Mettl22 rna, Tef rna, Dnaja3 rna, Pafah1b3 rna, Pdcd11 rna, Atp2a1 rna, Sall1 rna, Ctsa rna, Atg4d rna, Rbm6 rna, Slc25a12 rna, Psmb7 rna, Dctn2 rna, Ino80 rna, Chtop rna, Fbxl3 rna, Bmi1 rna, Csnk1d rna, Arl1 rna, Clcn4-2 rna, Tuba3a rna, Oxct1 rna, Trim25 rna, Tbc1d23 rna, Pnp rna, Mbtd1 rna, Trim11 rna, Akt3 rna, Kif1c rna, Prpsap1 rna, Smap2 rna, Larp1 rna, Olfr456 rna, Supt4h1 rna, Spata2 rna, Uhrf1bp1l rna, Sae1 rna). rna immunoprecipitation, B cell, spleen, PMID 23553835